SynGO synapse annotation of CACNA1A
GO-CAM causal activity model. Organism: Oryctolagus cuniculus.
Rationale: Figure S2B: Co-purification of BKCa and Cav channels from Xenopus oocytes expressing BKCa (BKα, BKβ4) and Cav2.1 (Cav2.1(I1520H), Cavβ1b or Cavβ3, α2δ) channels. Figure 3A: Electrophysiological recordings show that BKCa and Cav2.1 channels functionally are coupled. Figure 3B: The coupling between both channels were mandatory for the activation of BKCa in the physiological voltage range as shown by control experiments lacking expression of the Cav channels. The amplitude of the Cav channel-activated BKCa current was strongly voltage-dependent and exhibited a bell-shaped steady-state current-voltage (I-V) relation with a peak amplitude at about 20 mV. In particular, an increase in open probability and faster activation kinetics of the Cav channels promote accelerated coupling (Fig. 3A) and an increase in the BKCa currents (Fig. 3B), whereas the decrease in Ca2+ current amplitude (due to a reduced driving force at voltages approaching the Ca2+ reversal potential) leads to reduction and cessation of BKCa currents at voltages >20 mV (Fig. 3B). Figure 6: BKCa currents were eliminated by application of w-agatoxin IVA, a specific blocker of Cav2.1 further confirming the functional coupling between BKCa and Cav2.1. 26/03/2021 Dnyanada: The term "voltage-gated calcium channel activity.." was chosen as Cav2.1 (CACNA1A) contributes to an influx of Ca2+ (also represented in Figure 3A). As this Cav2.1 functional couple with the BKCa channel (which are localized in the presynaptic terminal; SynGO ID 1446), it is assumed the effect regulates the presynaptic cytosolic calcium levels.. Experimental description: Electrophysiological recordings from giant inside-out patches excised from oocytes and from CHO cells. The interactors of BKca from the affinity-purification study was conducted in the rat brain. From supplemental M&M; "Preparation and injection of cRNA into Xenopus oocytes and site-directed mutagenesis were done as described (B. Fakler et al., Cell 80, 149 (1995)), cell culturing and transfection of cDNAs were performed as detailed in (J. Ludwig et al., Proc. Natl. Acad. Sci. USA 98, 4178 (2001)). All cDNAs were verified by sequencing; genebank accessions of the clones used are" ... "X57477.1 (Cav2.1(I1520H), gift of Dr. J. Yang)"
Gene products: CACNA1A

Annotated activities:
1. voltage-gated calcium channel activity involved in regulation of presynaptic cytosolic calcium levels, enabled by CACNA1A [cell-based assay, patch-clamp recording, pharmacological assay: PMID 17068255]